MRPS7 (mitochondrial ribosomal protein S7)
Signalling relations curated in SPIKE. Organism: Homo sapiens.

Interacts with: ASF1B (Y2H) [PMID 17145710, 17353931]